RTL5 (Homo sapiens): relations recorded in Comparative Toxicogenomics Database
Gene-to-gene relations here were derived automatically, often by joining two papers through a shared chemical. They need not mean that one gene acts on the other.

RTL5 has its expression controlled by NOG [PMID 27188386]; PPARA [PMID 19710929].
RTL5 is affected by 17alpha-ethynylestradiol [PMID 18936297]; CGP 52608 [PMID 28238834]; aristolochic acid A [PMID 33212167]; benzo[a]pyrene [PMID 20064835, 30157460, 32417428]; benzo[a]pyrene diol epoxide I [PMID 20382639]; bisphenol A [PMID 25047013, 36232920]; carbamazepine [PMID 25979313]; cisplatin [PMID 27392435]; dorsomorphin [PMID 27188386]; doxorubicin [PMID 29803840]; ethylparaben [PMID 37690743]; methylisothiazolinone [PMID 31629900]; phenylmercury acetate [PMID 26272509, 27188386]; pirinixic acid [PMID 19710929]; silicon dioxide [PMID 23806026]; sunitinib [PMID 31533062]; triclosan [PMID 30510588]; urethane [PMID 28818685]; valproic acid [PMID 28001369].
RTL5 is in a complex with RORA.